Exercise Factors Released by the Liver, Muscle, and Bones Have Promising Therapeutic Potential for Stroke
Exercise Factors Released by the Liver, Muscle, and Bones Have Promising Therapeutic Potential for Stroke. Joseph S. Stephan, et al. Front Neurol. 2021;12:600365. PMC8181424, F1

Exercise induces the release of metabolites and proteins that promote learning and memory formation through activation of Bdnf expression and signaling in the hippocampus. Bones release osteocalcin that promotes Bdnf expression through an epigenetic mechanism involving RbAP48 (, ). The liver releases the ketone body betahydroxy-butyrate that induces hippocampal Bdnf expression by inhibiting class I HDACs, namely HDAC2 and HDAC3 (, ). The muscle releases FNDC5/irisin that activate hippocampal Bdnf expression through an unknown mechanism (). In addition, the muscle release lactate that activates the hippocampal SIRT1/PGC1-alpha/FNDC5 pathway and in turn Bdnf expression (). Finally activated platelets have been shown to store and secrete BDNF (, ). Whether these factors mediate the positive effects of exercise in stroke is not clear and needs to be addressed. In addition, the role of BDNF signaling in exercise-mediated neuroprotection also needs to be assessed. BDNF, brain-derived neurotrophic factor; FDNC5, fibronectin type III domain-containing protein 5; HDACs, histone deacetylases; SIRT1, sirtuin 1; PGC1-alpha, Peroxisome proliferator-activated receptor gamma coactivator 1-alpha.

Candidate Homo sapiens genes, from OCR of the figure and alias matching: GPR158, HDAC2, HDAC3, BDNF, SIRT1
Candidate Mus musculus genes, from OCR of the figure and alias matching: Gpr158, Hdac2, Hdac3, Bdnf, Sirt1
